One subsystem of Ankrah2021 - Genome scale metabolic model of Drosophila gut microbe Acetobacter fabarum (BioModels MODEL2002040002), a genome-scale metabolic model of Acetobacter fabarum: 12 reactions and 14 genes.

1. Phosphoglucomutase, EC 5.4.2.6, 5.4.2.2
   D-Glucose 1-phosphate <=> D-Glucose 6-phosphate  (cytoplasm)
   Genes: HK20_08095

2. Glucose-6-phosphate isomerase, EC 5.3.1.9
   D-Glucose 6-phosphate <=> D-Fructose 6-phosphate  (cytoplasm)
   Genes: HK20_02880

3. Glucose 6 phosphate isomerase, EC 5.3.1.9
   beta-D-Glucose 6-phosphate <=> D-Fructose 6-phosphate  (cytoplasm)
   Genes: HK20_02880

4. Glucose 6 phosphate isomerase, EC 5.3.1.9
   D-Glucose 6-phosphate <=> beta-D-Glucose 6-phosphate  (cytoplasm)
   Genes: HK20_02880

5. Fructose-bisphosphate aldolase, EC 4.1.2.13
   D-Fructose 1,6-bisphosphate <=> Dihydroxyacetone phosphate + Glyceraldehyde 3-phosphate  (cytoplasm)
   Genes: HK20_03430

6. Sedoheptulose 1,7-bisphosphate D-glyceraldehyde-3-phosphate-lyase, EC 4.1.2.13
   Sedoheptulose 1,7-bisphosphate <=> Dihydroxyacetone phosphate + D-Erythrose 4-phosphate  (cytoplasm)
   Genes: HK20_03430

7. Phosphoglycerate kinase, EC 2.7.2.3
   3-Phospho-D-glyceroyl phosphate + ADP <=> 3-Phospho-D-glycerate + ATP  (cytoplasm)
   Genes: HK20_07170

8. Phosphoglycerate mutase, EC 5.4.2.11
   3-Phospho-D-glycerate <=> D-Glycerate 2-phosphate  (cytoplasm)
   Genes: HK20_08675

9. Enolase, EC 4.2.1.11
   D-Glycerate 2-phosphate <=> H2O + Phosphoenolpyruvate  (cytoplasm)
   Genes: HK20_00930

10. Pyruvate kinase, EC 2.7.1.40
   ADP + H+ + Phosphoenolpyruvate => ATP + Pyruvate  (cytoplasm)
   Genes: HK20_09585

11. Alcohol dehydrogenase (ethanol), EC 1.1.1.1, 1.1.1.71, 1.2.1.10
   Ethanol + NAD+ <=> Acetaldehyde + H+ + NADH  (cytoplasm)
   Genes: HK20_03165 or HK20_04920 or HK20_07230 or HK20_10545

12. Aldehyde dehydrogenase (acetaldehyde, NAD), EC 1.2.1.3
   Acetaldehyde + H2O + NAD+ => Acetate + 2 H+ + NADH  (cytoplasm)
   Genes: HK20_04755 or HK20_02585 or HK20_06610

Genes: HK20_08095, HK20_02880, HK20_03430, HK20_07170, HK20_08675, HK20_00930, HK20_09585, HK20_03165, HK20_04920, HK20_07230, HK20_10545, HK20_04755, HK20_02585, HK20_06610

Subsystem: Glycolysis/gluconeogenesis